Choline (part 22 of 28)
Mus musculus, Comparative Toxicogenomics Database, MeSH D002794

- [Methionine deficiency co-treated with Choline deficiency co-treated with Folic Acid deficiency] results in decreased methylation of SGK3 gene (PMID 20938992)
- [Methionine deficiency co-treated with Choline deficiency co-treated with Folic Acid deficiency] results in increased expression of SGO1 mRNA (PMID 20938992)
- [Methionine deficiency co-treated with Choline deficiency co-treated with Folic Acid deficiency] results in increased methylation of SGSM1 gene (PMID 20938992)
- [Methionine deficiency co-treated with Choline deficiency co-treated with Folic Acid deficiency] results in decreased methylation of SH2B3 gene (PMID 20938992)
- [Methionine deficiency co-treated with Choline deficiency co-treated with Folic Acid deficiency] results in increased expression of SH2D1B1 mRNA (PMID 20938992)
- [Methionine deficiency co-treated with Choline deficiency co-treated with Folic Acid deficiency] results in increased expression of SH3BGRL3 mRNA (PMID 20938992)
- [Methionine deficiency co-treated with Choline deficiency co-treated with Folic Acid deficiency] results in increased expression of SH3BP1 mRNA (PMID 20938992)
- [Methionine deficiency co-treated with Choline deficiency co-treated with Folic Acid deficiency] results in increased expression of SH3BP4 mRNA (PMID 20938992)
- [Methionine deficiency co-treated with Choline deficiency co-treated with Folic Acid deficiency] results in decreased methylation of SH3BP5L gene (PMID 20938992)
- [Methionine deficiency co-treated with Choline deficiency co-treated with Folic Acid deficiency] results in decreased methylation of SH3GL2 gene (PMID 20938992)
- [Methionine deficiency co-treated with Choline deficiency co-treated with Folic Acid deficiency] results in increased expression of SH3KBP1 mRNA (PMID 20938992)
- [Methionine deficiency co-treated with Choline deficiency co-treated with Folic Acid deficiency] results in decreased methylation of SH3PXD2A gene (PMID 20938992)
- [Methionine deficiency co-treated with Choline deficiency co-treated with Folic Acid deficiency] results in decreased methylation of SH3RF3 gene (PMID 20938992)
- [Methionine deficiency co-treated with Choline deficiency co-treated with Folic Acid deficiency] results in decreased methylation of SH3YL1 gene (PMID 20938992)
- [Methionine deficiency co-treated with Choline deficiency co-treated with Folic Acid deficiency] results in increased expression of SHC2 mRNA (PMID 20938992)
- [Methionine deficiency co-treated with Choline deficiency co-treated with Folic Acid deficiency] results in increased expression of SHCBP1 mRNA (PMID 20938992)
- [Methionine deficiency co-treated with Choline deficiency co-treated with Folic Acid deficiency] results in increased expression of SHISA2 mRNA (PMID 20938992)
- [Methionine deficiency co-treated with Choline deficiency co-treated with Folic Acid deficiency] results in decreased expression of SHPK mRNA (PMID 20938992)
- [Methionine deficiency co-treated with Choline deficiency co-treated with Folic Acid deficiency] results in increased methylation of SHROOM4 gene (PMID 20938992)
- [Methionine deficiency co-treated with Choline deficiency co-treated with Folic Acid deficiency] results in decreased methylation of and results in increased expression of SIAH1B (PMID 20938992)
- [Methionine deficiency co-treated with Choline deficiency co-treated with Folic Acid deficiency] results in decreased methylation of SIAH1B gene (PMID 20938992)
- [Methionine deficiency co-treated with Choline deficiency co-treated with Folic Acid deficiency] results in increased expression of SIGLEC5 mRNA (PMID 20938992)
- [Methionine deficiency co-treated with Choline deficiency co-treated with Folic Acid deficiency] results in decreased methylation of SIM2 gene (PMID 20938992)
- [Methionine deficiency co-treated with Choline deficiency co-treated with Folic Acid deficiency] results in increased methylation of SIN3A gene (PMID 20938992)
- [Methionine deficiency co-treated with Choline deficiency co-treated with Folic Acid deficiency] results in increased expression of SIRPA mRNA (PMID 20938992)
- [Methionine deficiency co-treated with Choline deficiency co-treated with Folic Acid deficiency] results in increased expression of SIRPB1 mRNA (PMID 20938992)
- [Methionine deficiency co-treated with Choline deficiency co-treated with Folic Acid deficiency] results in decreased methylation of SIRT3 gene (PMID 20938992)
- [Methionine deficiency co-treated with Choline deficiency co-treated with Folic Acid deficiency] results in decreased methylation of SIVA1 gene (PMID 20938992)
- [Methionine deficiency co-treated with Choline deficiency co-treated with Folic Acid deficiency] results in decreased methylation of SIX1 gene (PMID 20938992)
- [Methionine deficiency co-treated with Choline deficiency co-treated with Folic Acid deficiency] results in decreased methylation of SIX4 gene (PMID 20938992)
- [Methionine deficiency co-treated with Choline deficiency co-treated with Folic Acid deficiency] results in decreased methylation of SIX5 gene (PMID 20938992)
- [Methionine deficiency co-treated with Choline deficiency co-treated with Folic Acid deficiency] results in decreased methylation of and results in increased expression of SKI (PMID 20938992)
- [Methionine deficiency co-treated with Choline deficiency co-treated with Folic Acid deficiency] results in decreased methylation of SKI gene (PMID 20938992)
- [Methionine deficiency co-treated with Choline deficiency co-treated with Folic Acid deficiency] results in increased methylation of SKOR1 gene (PMID 20938992)
- [Methionine deficiency co-treated with Choline deficiency co-treated with Folic Acid deficiency] results in increased expression of SLA mRNA (PMID 20938992)
- [Methionine deficiency co-treated with Choline deficiency co-treated with Folic Acid deficiency] results in increased expression of SLAMF7 mRNA (PMID 20938992)
- [Methionine deficiency co-treated with Choline deficiency co-treated with Folic Acid deficiency] results in increased expression of SLAMF9 mRNA (PMID 20938992)
- [Methionine deficiency co-treated with Choline deficiency co-treated with Folic Acid deficiency] results in decreased expression of SLC10A2 mRNA (PMID 20938992)
- [Methionine deficiency co-treated with Choline deficiency co-treated with Folic Acid deficiency] results in decreased methylation of SLC12A2 gene (PMID 20938992)
- [Methionine deficiency co-treated with Choline deficiency co-treated with Folic Acid deficiency] results in increased methylation of SLC12A4 gene (PMID 20938992)
- [Methionine deficiency co-treated with Choline deficiency co-treated with Folic Acid deficiency] results in decreased methylation of SLC12A5 gene (PMID 20938992)
- [Methionine deficiency co-treated with Choline deficiency co-treated with Folic Acid deficiency] results in increased expression of SLC12A8 mRNA (PMID 20938992)
- [Methionine deficiency co-treated with Choline deficiency co-treated with Folic Acid deficiency] results in increased expression of SLC13A3 mRNA (PMID 20938992)
- [Methionine deficiency co-treated with Choline deficiency co-treated with Folic Acid deficiency] results in decreased methylation of and results in increased expression of SLC16A1 (PMID 20938992)
- [Methionine deficiency co-treated with Choline deficiency co-treated with Folic Acid deficiency] results in decreased methylation of SLC16A1 gene (PMID 20938992)
- [Methionine deficiency co-treated with Choline deficiency co-treated with Folic Acid deficiency] results in increased methylation of SLC16A10 gene (PMID 20938992)
- [Methionine deficiency co-treated with Choline deficiency co-treated with Folic Acid deficiency] results in increased methylation of SLC16A3 gene (PMID 20938992)
- [Methionine deficiency co-treated with Choline deficiency co-treated with Folic Acid deficiency] results in increased expression of SLC16A6 mRNA (PMID 20938992)
- [Methionine deficiency co-treated with Choline deficiency co-treated with Folic Acid deficiency] results in increased methylation of SLC16A8 gene (PMID 20938992)
- [Methionine deficiency co-treated with Choline deficiency co-treated with Folic Acid deficiency] results in decreased expression of SLC17A3 mRNA (PMID 20938992)
- [Dietary Fats co-treated with Choline deficiency] results in increased expression of SLC17A4 mRNA (PMID 29246445)
- [Methionine deficiency co-treated with Choline deficiency co-treated with Folic Acid deficiency] results in decreased expression of SLC17A8 mRNA (PMID 20938992)
- [Methionine deficiency co-treated with Choline deficiency co-treated with Folic Acid deficiency] results in decreased methylation of SLC18A2 gene (PMID 20938992)
- [Methionine deficiency co-treated with Choline deficiency co-treated with Folic Acid deficiency] results in increased methylation of SLC19A1 gene (PMID 20938992)
- [Methionine deficiency co-treated with Choline deficiency co-treated with Folic Acid deficiency] results in decreased expression of SLC19A2 mRNA (PMID 20938992)
- [Methionine deficiency co-treated with Choline deficiency co-treated with Folic Acid deficiency] results in increased expression of SLC1A5 mRNA (PMID 20938992)
- [Methionine deficiency co-treated with Choline deficiency co-treated with Folic Acid deficiency] results in increased expression of SLC20A1 mRNA (PMID 20938992)
- [Methionine deficiency co-treated with Choline deficiency co-treated with Folic Acid deficiency] results in increased expression of SLC22A17 mRNA (PMID 20938992)
- Choline inhibits the reaction [SLC22A27 protein alternative form results in increased uptake of Carnitine] (PMID 20332632)
- [Methionine deficiency co-treated with Choline deficiency co-treated with Folic Acid deficiency] results in decreased methylation of SLC22A7 gene (PMID 20938992)
- [Methionine deficiency co-treated with Choline deficiency co-treated with Folic Acid deficiency] results in increased expression of SLC24A3 mRNA (PMID 20938992)
- [Methionine deficiency co-treated with Choline deficiency co-treated with Folic Acid deficiency] results in decreased methylation of SLC25A1 gene (PMID 20938992)
- [Methionine deficiency co-treated with Choline deficiency co-treated with Folic Acid deficiency] results in decreased methylation of SLC25A23 gene (PMID 20938992)
- [Methionine deficiency co-treated with Choline deficiency co-treated with Folic Acid deficiency] results in increased expression of SLC25A24 mRNA (PMID 20938992)
- [Methionine deficiency co-treated with Choline deficiency co-treated with Folic Acid deficiency] results in decreased methylation of SLC25A25 gene (PMID 20938992)
- [Methionine deficiency co-treated with Choline deficiency co-treated with Folic Acid deficiency] results in increased expression of SLC25A27 mRNA (PMID 20938992)
- [Methionine deficiency co-treated with Choline deficiency co-treated with Folic Acid deficiency] results in increased methylation of SLC25A29 gene (PMID 20938992)
- [Methionine co-treated with Choline co-treated with Folic Acid co-treated with Betaine co-treated with Vitamin B 12 co-treated with Zinc] results in decreased expression of SLC25A30 mRNA (PMID 33549593)
- [Methionine deficiency co-treated with Choline deficiency co-treated with Folic Acid deficiency] results in decreased methylation of SLC25A36 gene (PMID 20938992)
- [Methionine deficiency co-treated with Choline deficiency co-treated with Folic Acid deficiency] results in increased expression of SLC25A4 mRNA (PMID 20938992)
- [Methionine deficiency co-treated with Choline deficiency] results in decreased expression of SLC27A5 mRNA (PMID 25712622)
- Quercetin inhibits the reaction [[Methionine deficiency co-treated with Choline deficiency] results in decreased expression of SLC27A5 mRNA] (PMID 25712622)
- [3,4,5,3',4'-pentachlorobiphenyl co-treated with Methionine deficiency co-treated with Choline deficiency] results in decreased expression of SLC2A2 mRNA (PMID 28973532)
- [Methionine deficiency co-treated with Choline deficiency co-treated with Folic Acid deficiency] results in decreased expression of SLC2A2 mRNA (PMID 20938992)
- [Methionine deficiency co-treated with Choline deficiency] results in decreased expression of SLC2A2 mRNA (PMID 28973532)
- [Methionine deficiency co-treated with Choline deficiency co-treated with Folic Acid deficiency] results in decreased methylation of SLC2A6 gene (PMID 20938992)
- [Methionine deficiency co-treated with Choline deficiency co-treated with Folic Acid deficiency] results in decreased methylation of SLC30A9 gene (PMID 20938992)
- [Methionine deficiency co-treated with Choline deficiency co-treated with Folic Acid deficiency] results in decreased methylation of SLC32A1 gene (PMID 20938992)
- [Methionine deficiency co-treated with Choline deficiency co-treated with Folic Acid deficiency] results in decreased methylation of SLC35A3 gene (PMID 20938992)
- [Methionine deficiency co-treated with Choline deficiency co-treated with Folic Acid deficiency] results in increased methylation of SLC35B3 gene (PMID 20938992)
- [Methionine deficiency co-treated with Choline deficiency co-treated with Folic Acid deficiency] results in increased methylation of SLC35D1 gene (PMID 20938992)
- [Methionine deficiency co-treated with Choline deficiency co-treated with Folic Acid deficiency] results in increased methylation of SLC35D3 gene (PMID 20938992)
- [Methionine deficiency co-treated with Choline deficiency co-treated with Folic Acid deficiency] results in decreased methylation of SLC35E1 gene (PMID 20938992)
- [Methionine deficiency co-treated with Choline deficiency co-treated with Folic Acid deficiency] results in increased expression of SLC35E4 mRNA (PMID 20938992)
- [Methionine deficiency co-treated with Choline deficiency co-treated with Folic Acid deficiency] results in increased methylation of SLC35F1 gene (PMID 20938992)
- [Methionine deficiency co-treated with Choline deficiency co-treated with Folic Acid deficiency] results in increased expression of SLC35F2 mRNA (PMID 20938992)
- [Methionine deficiency co-treated with Choline deficiency co-treated with Folic Acid deficiency] results in increased methylation of SLC36A1 gene (PMID 20938992)
- [Methionine deficiency co-treated with Choline deficiency co-treated with Folic Acid deficiency] results in increased expression of SLC37A2 mRNA (PMID 20938992)
- [Methionine deficiency co-treated with Choline deficiency co-treated with Folic Acid deficiency] results in increased expression of SLC38A1 mRNA (PMID 20938992)
- [Methionine deficiency co-treated with Choline deficiency co-treated with Folic Acid deficiency] results in decreased expression of SLC38A5 mRNA (PMID 20938992)
- [Methionine deficiency co-treated with Choline deficiency co-treated with Folic Acid deficiency] results in decreased methylation of and results in increased expression of SLC3A2 (PMID 20938992)
- [Methionine deficiency co-treated with Choline deficiency co-treated with Folic Acid deficiency] results in decreased methylation of SLC3A2 gene (PMID 20938992)
- [Methionine deficiency co-treated with Choline deficiency co-treated with Folic Acid deficiency] results in increased expression of SLC41A3 mRNA (PMID 20938992)
- [Methionine deficiency co-treated with Choline deficiency co-treated with Folic Acid deficiency] results in increased expression of SLC43A2 mRNA (PMID 20938992)
- [Methionine deficiency co-treated with Choline deficiency co-treated with Folic Acid deficiency] results in increased methylation of SLC44A3 gene (PMID 20938992)
- [Methionine deficiency co-treated with Choline deficiency co-treated with Folic Acid deficiency] results in increased expression of SLC44A4 mRNA (PMID 20938992)
- [Methionine deficiency co-treated with Choline deficiency co-treated with Folic Acid deficiency] results in decreased methylation of SLC45A1 gene (PMID 20938992)
- [Methionine deficiency co-treated with Choline deficiency co-treated with Folic Acid deficiency] results in decreased expression of SLC49A4 mRNA (PMID 20938992)
- [Methionine deficiency co-treated with Choline deficiency co-treated with Folic Acid deficiency] results in increased methylation of SLC4A11 gene (PMID 20938992)
- [Methionine deficiency co-treated with Choline deficiency co-treated with Folic Acid deficiency] results in decreased methylation of SLC4A2 gene (PMID 20938992)
- [Methionine deficiency co-treated with Choline deficiency co-treated with Folic Acid deficiency] results in increased expression of SLC51B mRNA (PMID 20938992)
- [Methionine deficiency co-treated with Choline deficiency co-treated with Folic Acid deficiency] results in increased expression of SLC5A1 mRNA (PMID 20938992)
- [Methionine deficiency co-treated with Choline deficiency co-treated with Folic Acid deficiency] results in increased expression of SLC5A9 mRNA (PMID 20938992)
- [Methionine deficiency co-treated with Choline deficiency co-treated with Folic Acid deficiency] results in increased expression of SLC66A1 mRNA (PMID 20938992)
- [Methionine deficiency co-treated with Choline deficiency co-treated with Folic Acid deficiency] results in decreased methylation of SLC66A2 gene (PMID 20938992)
- [Methionine deficiency co-treated with Choline deficiency co-treated with Folic Acid deficiency] results in decreased methylation of SLC6A20A gene (PMID 20938992)
- [Methionine deficiency co-treated with Choline deficiency co-treated with Folic Acid deficiency] results in increased expression of SLC6A8 mRNA (PMID 20938992)
- [Methionine deficiency co-treated with Choline deficiency co-treated with Folic Acid deficiency] results in increased methylation of SLC6A9 gene (PMID 20938992)
- [Methionine deficiency co-treated with Choline deficiency co-treated with Folic Acid deficiency] results in increased expression of SLC7A11 mRNA (PMID 20938992)
- [Methionine deficiency co-treated with Choline deficiency co-treated with Folic Acid deficiency] results in decreased expression of SLC7A2 mRNA (PMID 20938992)
- [Methionine deficiency co-treated with Choline deficiency co-treated with Folic Acid deficiency] results in increased expression of SLC7A6 mRNA (PMID 20938992)
- [Dietary Fats co-treated with Choline deficiency] results in increased expression of SLC7A7 mRNA (PMID 29246445)
- [Dietary Fats co-treated with Choline deficiency] results in increased expression of SLC7A8 mRNA (PMID 29246445)
- [Methionine deficiency co-treated with Choline deficiency co-treated with Folic Acid deficiency] results in decreased methylation of SLC9A3 gene (PMID 20938992)
- [Methionine deficiency co-treated with Choline deficiency co-treated with Folic Acid deficiency] results in increased expression of SLC9A7 mRNA (PMID 20938992)
- [Choline deficiency co-treated with Folic Acid deficiency co-treated with Methionine deficiency] results in decreased expression of SLCO1A1 mRNA (PMID 29127188)
- [Methionine deficiency co-treated with Choline deficiency] results in decreased expression of SLCO1A1 mRNA (PMID 24384915)
- [Dietary Fats co-treated with Choline deficiency] results in decreased expression of SLCO1A4 mRNA (PMID 29246445)
- [Methionine deficiency co-treated with Choline deficiency] results in decreased expression of SLCO1A4 mRNA (PMID 24384915)
- [Methionine deficiency co-treated with Choline deficiency] results in decreased expression of SLCO1B2 mRNA (PMID 18952117)
- [Methionine deficiency co-treated with Choline deficiency] results in decreased expression of SLCO1B2 protein (PMID 24384915)
- [Methionine deficiency co-treated with Choline deficiency co-treated with Folic Acid deficiency] results in increased methylation of SLCO3A1 gene (PMID 20938992)
- [Methionine deficiency co-treated with Choline deficiency co-treated with Folic Acid deficiency] results in increased expression of SLFN2 mRNA (PMID 20938992)
- [Methionine deficiency co-treated with Choline deficiency co-treated with Folic Acid deficiency] results in increased expression of SLIT2 mRNA (PMID 20938992)
- [Methionine deficiency co-treated with Choline deficiency co-treated with Folic Acid deficiency] results in increased methylation of SLIT3 gene (PMID 20938992)
- [Methionine deficiency co-treated with Choline deficiency co-treated with Folic Acid deficiency] results in decreased methylation of SLITRK4 gene (PMID 20938992)
- [Methionine deficiency co-treated with Choline deficiency co-treated with Folic Acid deficiency] results in decreased methylation of SLK gene (PMID 20938992)
- [Methionine deficiency co-treated with Choline deficiency co-treated with Folic Acid deficiency] results in decreased methylation of SLTM gene (PMID 20938992)
- [Methionine deficiency co-treated with Choline deficiency co-treated with Folic Acid deficiency] results in decreased methylation of SMAD3 gene (PMID 20938992)
- [Methionine deficiency co-treated with Choline deficiency] results in increased expression of SMAD3 mRNA (PMID 22915297)
- Quercetin inhibits the reaction [[Methionine deficiency co-treated with Choline deficiency] results in increased expression of SMAD3 mRNA] (PMID 22915297)
- [Methionine deficiency co-treated with Choline deficiency co-treated with Folic Acid deficiency] results in decreased methylation of SMAD6 gene (PMID 20938992)
- [Methionine deficiency co-treated with Choline deficiency co-treated with Folic Acid deficiency] results in decreased methylation of SMAD7 gene (PMID 20938992)
- [Methionine deficiency co-treated with Choline deficiency] results in increased expression of SMAD7 mRNA (PMID 22915297)
- Quercetin inhibits the reaction [[Methionine deficiency co-treated with Choline deficiency] results in increased expression of SMAD7 mRNA] (PMID 22915297)
- [Methionine deficiency co-treated with Choline deficiency co-treated with Folic Acid deficiency] results in decreased expression of SMARCA2 mRNA (PMID 20938992)
- [Methionine deficiency co-treated with Choline deficiency co-treated with Folic Acid deficiency] results in increased methylation of and results in decreased expression of SMARCA2 (PMID 20938992)
- [Methionine deficiency co-treated with Choline deficiency co-treated with Folic Acid deficiency] results in increased methylation of SMARCA2 gene (PMID 20938992)
- SMARCA4 gene mutant form results in decreased susceptibility to [Methionine deficiency co-treated with Choline deficiency] (PMID 29963902)
- [Methionine deficiency co-treated with Choline deficiency co-treated with Folic Acid deficiency] results in decreased methylation of SMO gene (PMID 20938992)
- [Methionine deficiency co-treated with Choline deficiency co-treated with Folic Acid deficiency] results in increased expression of SMOC2 mRNA (PMID 20938992)
- [Methionine deficiency co-treated with Choline deficiency co-treated with Folic Acid deficiency] results in increased expression of SMOX mRNA (PMID 20938992)
- [Methionine deficiency co-treated with Choline deficiency co-treated with Folic Acid deficiency] results in increased expression of SMPD3 mRNA (PMID 20938992)
- [Methionine deficiency co-treated with Choline deficiency co-treated with Folic Acid deficiency] results in increased methylation of SMPDL3A gene (PMID 20938992)
- [Methionine deficiency co-treated with Choline deficiency co-treated with Folic Acid deficiency] results in decreased methylation of SMURF2 gene (PMID 20938992)
- [Methionine deficiency co-treated with Choline deficiency co-treated with Folic Acid deficiency] results in increased expression of SNAI1 mRNA (PMID 20938992)
- [Methionine deficiency co-treated with Choline deficiency co-treated with Folic Acid deficiency] results in decreased methylation of SNAP29 gene (PMID 20938992)
- [Methionine deficiency co-treated with Choline deficiency co-treated with Folic Acid deficiency] results in decreased methylation of SNAPC3 gene (PMID 20938992)
- [Methionine deficiency co-treated with Choline deficiency co-treated with Folic Acid deficiency] results in increased methylation of SNCB gene (PMID 20938992)
- [Methionine deficiency co-treated with Choline deficiency co-treated with Folic Acid deficiency] results in increased methylation of SNED1 gene (PMID 20938992)
- [Methionine deficiency co-treated with Choline deficiency co-treated with Folic Acid deficiency] results in increased expression of SNN mRNA (PMID 20938992)
- [Methionine deficiency co-treated with Choline deficiency co-treated with Folic Acid deficiency] results in decreased methylation of SNRPB gene (PMID 20938992)
- [Methionine deficiency co-treated with Choline deficiency co-treated with Folic Acid deficiency] results in decreased methylation of SNRPG gene (PMID 20938992)
- [Methionine deficiency co-treated with Choline deficiency co-treated with Folic Acid deficiency] results in increased methylation of SNU13 gene (PMID 20938992)
- [Methionine deficiency co-treated with Choline deficiency co-treated with Folic Acid deficiency] results in decreased methylation of SNW1 gene (PMID 20938992)
- [Methionine deficiency co-treated with Choline deficiency co-treated with Folic Acid deficiency] results in increased methylation of SNX19 gene (PMID 20938992)
- [Methionine deficiency co-treated with Choline deficiency co-treated with Folic Acid deficiency] results in decreased methylation of SNX22 gene (PMID 20938992)
- [Methionine deficiency co-treated with Choline deficiency co-treated with Folic Acid deficiency] results in decreased methylation of and results in increased expression of SNX8 (PMID 20938992)
- [Methionine deficiency co-treated with Choline deficiency co-treated with Folic Acid deficiency] results in decreased methylation of SNX8 gene (PMID 20938992)
- [Methionine deficiency co-treated with Choline deficiency co-treated with Folic Acid deficiency] results in decreased expression of SNX9 mRNA (PMID 20938992)
- [Methionine deficiency co-treated with Choline deficiency co-treated with Folic Acid deficiency] results in increased expression of SOAT1 mRNA (PMID 20938992)
- [Methionine deficiency co-treated with Choline deficiency co-treated with Folic Acid deficiency] results in decreased methylation of SOBP gene (PMID 20938992)
- [Methionine deficiency co-treated with Choline deficiency co-treated with Folic Acid deficiency] results in decreased expression of SOCS1 protein (PMID 20548288)
- [Methionine deficiency co-treated with Choline deficiency co-treated with Folic Acid deficiency] results in decreased methylation of SOCS1 gene (PMID 20938992)
- [Methionine co-treated with Choline co-treated with Folic Acid co-treated with Betaine co-treated with Vitamin B 12 co-treated with Zinc] results in decreased expression of SOCS2 mRNA (PMID 33549593)
- [Methionine deficiency co-treated with Choline deficiency co-treated with Folic Acid deficiency] results in decreased methylation of and results in increased expression of SOCS2 (PMID 20938992)
- [Methionine deficiency co-treated with Choline deficiency co-treated with Folic Acid deficiency] results in decreased methylation of SOCS2 gene (PMID 20938992)
- [Methionine deficiency co-treated with Choline deficiency co-treated with Folic Acid deficiency] results in increased expression of SOCS2 mRNA (PMID 20938992)
- [Methionine deficiency co-treated with Choline deficiency] results in increased expression of SOCS3 mRNA (PMID 25712622)
- Quercetin inhibits the reaction [[Methionine deficiency co-treated with Choline deficiency] results in increased expression of SOCS3 mRNA] (PMID 25712622)
- [Methionine deficiency co-treated with Choline deficiency co-treated with Folic Acid deficiency] results in increased methylation of SOCS6 gene (PMID 20938992)
- Bezafibrate inhibits the reaction [[Choline deficiency co-treated with Methionine deficiency] results in decreased expression of SOD1 mRNA] (PMID 18513333)
- [Choline deficiency co-treated with Folic Acid deficiency] results in decreased expression of SOD1 protein (PMID 23439872)
- [Choline deficiency co-treated with Methionine deficiency] results in decreased expression of SOD1 mRNA (PMID 18513333)
- [Methionine deficiency co-treated with Choline deficiency] results in decreased expression of SOD1 mRNA (PMID 29097836)
- Pioglitazone inhibits the reaction [[Choline deficiency co-treated with Methionine deficiency] results in decreased expression of SOD1 mRNA] (PMID 18513333)
- caryophyllene inhibits the reaction [[Methionine deficiency co-treated with Choline deficiency] results in decreased expression of SOD2 mRNA] (PMID 29097836)
- [Choline deficiency co-treated with Folic Acid deficiency] results in decreased expression of SOD2 protein (PMID 23439872)
- [Methionine deficiency co-treated with Choline deficiency] results in decreased expression of SOD2 mRNA (PMID 29097836)
- [Methionine deficiency co-treated with Choline deficiency co-treated with Folic Acid deficiency] results in decreased methylation of SORBS3 gene (PMID 20938992)
- [Methionine deficiency co-treated with Choline deficiency co-treated with Folic Acid deficiency] results in increased methylation of SORCS2 gene (PMID 20938992)
- [Methionine deficiency co-treated with Choline deficiency co-treated with Folic Acid deficiency] results in decreased methylation of SORCS3 gene (PMID 20938992)
